Gdpd5 (MGI:MGI:2686926)
GO-CAM causal activity model. Organism: Mus musculus.

Annotated activities:
- Gdpd5 has glycerophosphodiester phosphodiesterase activity [GO_REF:0000008]
- Gdpd5 acts causally upstream of or within negative regulation of Notch signaling pathway [GO_REF:0000008, PMID 21943603]
- Gdpd5 acts causally upstream of or within spinal cord motor neuron differentiation (occurs in future spinal cord; results in acquisition of features of motor neuron) [PMID 21943603]
- Gdpd5 acts causally upstream of or within regulation of timing of cell differentiation [PMID 22951639]
- Gdpd5 acts causally upstream of or within cerebral cortex neuron differentiation (occurs in cerebral cortex; results in acquisition of features of CNS neuron (sensu Vertebrata)) [PMID 22951639]
- Gdpd5 acts causally upstream of or within positive regulation of neuron differentiation [PMID 23329048]
- Gdpd5 acts causally upstream of or within neuron projection development [PMID 17275818]
Other statements:
- Gdpd5 (located in membrane) [PMID 17275818]